Organism: Tropheryma whipplei (strain Twist) (Whipple's bacillus)

Sub-pathway: (R)-pantoate from 3-methyl-2-oxobutanoate
Step 1 of 2: 3-methyl-2-oxobutanoate hydroxymethyltransferase, gene panB (TWT_260), UniProt Q83GK7, EC 2.1.2.11
  (6R)-5,10-methylene-5,6,7,8-tetrahydrofolate + 3-methyl-2-oxobutanoate + H2O = 2-dehydropantoate + (6S)-5,6,7,8-tetrahydrofolate [RHEA:11824]
  Cofactors: Mg(2+)
  Location: Cytoplasm
  Function: Catalyzes the reversible reaction in which hydroxymethyl group from 5,10-methylenetetrahydrofolate is transferred onto alpha-ketoisovalerate to form ketopantoate.
  Evidence for the pathway: by sequence model

Sub-pathway: (R)-pantothenate from (R)-pantoate and beta-alanine
Step 1 of 1: Pantothenate synthetase, gene panC (TWT_063), UniProt Q83H08, EC 6.3.2.1
  (R)-pantoate + beta-alanine + ATP = (R)-pantothenate + AMP + diphosphate + H(+) [RHEA:10912]
  Location: Cytoplasm
  Evidence for the pathway: by sequence model

Pathway: (R)-pantothenate biosynthesis (cofactor biosynthesis) in Tropheryma whipplei (strain Twist) (Whipple's bacillus).
